7-methylthioheptylhydroximoyl-cysteinylglycine (cpd23400) in ModelSEED biochemistry

formula C13H25N3O4S2, charge 0, mass 351.0; SMILES CSCCCCCC/C(=N/O)SC[C@H]([NH3+])C(=O)NCC(=O)[O-]; InChIKey OLIVGXOVIZTTSI-WSJCWXPMSA-N

Synonyms: (E)-1-(L-cysteinylglycin-S-yl)-N-hydroxy-omega-(methylsulfanyl)heptan-1-imine; (Z)-1-(L-cysteinylglycin-S-yl)-N-hydroxy-omega-(methylsulfanyl)heptan-1-imine

MetaCyc CPD-12400

Formed in:
- H2O + 7-methylthioheptylhydroximoyl-glutathione <=> L-Glutamate + 7-methylthioheptylhydroximoyl-cysteinylglycine (rxn21822)
Consumed in:
- H2O + 7-methylthioheptylhydroximoyl-cysteinylglycine <=> H+ + L-Serylglycine + 7-methylthioheptylhydroximate (rxn21831)
- H2O + 7-methylthioheptylhydroximoyl-cysteinylglycine <=> Glycine + S-7-methylthioheptylhydroximoyl-L-cysteine (rxn44540)